conserved hypothetical protein (PA0639)

Organism: Pseudomonas aeruginosa PAO1
Location: Cytoplasmic
Specific function: protein binding